The disease genes underlying LCCS2 and LCCS3 encode members of the phosphatidyl inositol pathway involved in the synthesis of inositol hexakisphosphate
Mutations in mRNA export mediator GLE1 result in a fetal motoneuron disease. Heidi O Nousiainen, et al. Nat Genet. ;40(2):155-157. PMC2684619, F3

The disease genes underlying LCCS2 and LCCS3 encode members of the phosphatidyl inositol pathway involved in the synthesis of inositol hexakisphosphate. In budding yeast, inositol hexakisphosphate and Gle1 are both required to activate the Dbp5 protein for mRNA export.
